Possible Homo sapiens genes, matched automatically to the figure's text: CD38, CIB1, SARM1

Caption: The CD38/cADPR/NAADP-signaling pathway. Type III CD38, present in the ER and plasma membrane, cyclizes cytosolic NAD to produce cellular cADPR (PDB entry 2O3Q), which targets the ryanodine receptor in the ER and releases Ca2+ from the store. The activity of the type III CD38 is modulated by CIB1, a Ca2+-binding regulator. Type II CD38 is expressed on the cell surface and can be internalized through endocytosis to the endolysosomes, where the acidic lumen is conducive for NAADP production. Transporters internalized together with the type II CD38 facilitate the movement of NAADP (PDB entry 4F45) into the cytosol, where it targets Ca2+ channels, such as the two-pore channel, in the acidic Ca2+ stores. CZ48 (PDB entry 3ROM) is a mimetic of NMN and is cell-permeant. It induces dimerization and conformational changes in SARM1, releasing the catalytic TIR domain from the autoinhibition of the ARM domain. The amino segment of SARM1 is associated with the mitochondria, whereas the TIR is facing the cytosol. The activated SARM1 cyclizes NAD to produce cADPR in a manner similar to CD38.
Paper: Resolving the topological enigma in Ca2+ signaling by cyclic ADP-ribose and NAADP. Hon Cheung Lee, et al. J Biol Chem. 2019 Dec 27;294(52):19831-19843. PMC6937575, F5
Pathway figure: The CD38/cADPR/NAADP-signaling pathway
